MNXR117621: N,N'-diacetylchitobiose non-reducing end acetylhydrolase

Reaction: N,N'-diacetylchitobiose (MNXM1106005) + H2O (WATER) = acetate (MNXM26) + beta-D-glucosaminyl-(1->4)-N-acetyl-D-glucosamine (MNXM8337)
Mass and charge balanced.
EC numbers: 3.5.1.-; 3.5.1.136 (N,N'-diacetylchitobiose non-reducing end deacetylase)

The same reaction in each source database:
- KEGG R12671 (N,N'-diacetylchitobiose non-reducing end acetylhydrolase): Chitobiose + H2O <=> beta-D-Glucosaminyl-(1->4)-N-acetyl-D-glucosamine + Acetate
- MetaCyc RXN-12543: N,N'-diacetylchitobiose + H2O => beta-D-glucosaminyl-(1->4)-N-acetyl-D-glucosamine + acetate
- Rhea 62168: N,N'-diacetylchitobiose + H2O = beta-D-glucosaminyl-(1->4)-N-acetyl-D-glucosamine + acetate
- ModelSEED rxn22985 (N,N'-diacetylchitobiose deacetylase (nonreducing end); RXN-12543.c): H2O + Chitobiose = Acetate + 2-acetamido-4-O-(2-amino-2-deoxy-beta-D-glucopyranosyl)-2-deoxy-D-glucose
- ModelSEED rxn22986 (N,N'-diacetylchitobiose deacetylase (nonreducing end); RXN-12543.e): H2O + Chitobiose = Acetate + 2-acetamido-4-O-(2-amino-2-deoxy-beta-D-glucopyranosyl)-2-deoxy-D-glucose
